Reaction: cis-2-Chloro-4-carboxymethylenebut-2-en-1,4-olide + H2O <=> 2-Chloromaleylacetate
KEGG reaction R05511

Equation
cis-2-Chloro-4-carboxymethylenebut-2-en-1,4-olide + H2O <=> 2-Chloromaleylacetate

Compounds
  H2O (C00001, H2O)
  cis-2-Chloro-4-carboxymethylenebut-2-en-1,4-olide (C04706, C6H3ClO4)
  2-Chloromaleylacetate (C06329, C6H5ClO5)

Substrate-product pairs
  cis-2-Chloro-4-carboxymethylenebut-2-en-1,4-olide / 2-Chloromaleylacetate (RC02675)

Pathways
  Chlorocyclohexane and chlorobenzene degradation (map00361)
  Metabolic pathways (map01100)
  Microbial metabolism in diverse environments (map01120)

Enzymes
  carboxymethylenebutenolidase (EC 3.1.1.45)

Orthologs
  carboxymethylenebutenolidase (clcD, K01061): human CMBL; budding yeast YDL086W; Arabidopsis AT2G32520; E. coli ysgA
